Opsin 5 is a key regulator of ultraviolet radiation‐induced melanogenesis in human epidermal melanocytes
Opsin 5 is a key regulator of ultraviolet radiation‐induced melanogenesis in human epidermal melanocytes . Y. Lan, et al. Br J Dermatol. 2021 Aug;185(2):391-404. PMC8453816, F5

Summary model of the key findings in this study. Opsin 5 upregulates expression of microphthalmia‐associated transcription factor (MITF), tyrosinase (TYR), tyrosinase‐related protein 1 (TRP1) and TRP2 in melanocytes after ultraviolet (UV) radiation exposure through the calcium‐dependent G protein‐coupled and protein kinase C (PKC) signalling pathway. CAMKII, calmodulin‐dependent protein kinase II.
